# AGER
Organism: Homo sapiens
Identifier: Q15109
Protein name: Advanced glycation end product-specific receptor

Regulation collected from pathway and interaction resources:
HMGB1 (High mobility group protein B1) activates AGER [CellTalkDB, Cellinker, HINT, HPRD, InnateDB, KEGG, SIGNOR, Sparser, Wang; PMID 32296583, 20192808, 24474694, 9812979, 19727205, 25014009]
S100B (Protein S100-B) acts on AGER [CellTalkDB, HINT, HPRD, IntAct, Lit-BM-17, SPIKE; PMID 20192808, 17660747, 17726019, 10399917]
S100A9 (Protein S100-A9) activates AGER [CellTalkDB, Cellinker, InnateDB, SIGNOR; PMID 28504650, 23667563, 28137827]
APP (Amyloid-beta precursor protein) acts on AGER [CellTalkDB, HINT; PMID 26758977, 21832049]
PRKCZ (Protein kinase C zeta type) acts on AGER [InnateDB, IntAct, PhosphoSite; PMID 21829704, 25002577]
S100A1 (Protein S100-A1) acts on AGER [CellTalkDB, HPRD; PMID 20192808, 11007787]
S100A8 (Protein S100-A8) activates AGER [CellTalkDB, Cellinker, SIGNOR; PMID 28504650, 28137827]
ATM (Serine-protein kinase ATM) activates AGER [PhosphoSite, REACH, SIGNOR, Sparser; PMID 28977635]
HAPLN1 (Hyaluronan and proteoglycan link protein 1) acts on AGER [Cellinker, Wojtowicz2020; PMID 32822567]
LTF (Lactotransferrin) acts on AGER [Cellinker, Wojtowicz2020; PMID 32822567]
MPIG6B (Megakaryocyte and platelet inhibitory receptor G6b) acts on AGER [Cellinker, Wojtowicz2020; PMID 32822567]
MXRA5 (Matrix-remodeling-associated protein 5) acts on AGER [Cellinker, Wojtowicz2020; PMID 32822567]
S100A8+S100A9 complex activates AGER [SIGNOR; PMID 28137827]
Signalling regulators without a cited paper, each activates AGER: AKT1, BMPR2, FGFR1, PLK1 [Wang]
NFKB1 complex induces transcription of AGER [ExTRI, TRRUST; PMID 10829018, 17560613, 18622638, 19616578, 9195959]
NFKB1+NFKB2 complex induces transcription of AGER [ExTRI, TRRUST; PMID 10829018, 17560613, 18622638, 19616578, 9195959]
NFKB1+REL complex induces transcription of AGER [ExTRI, TRRUST; PMID 10829018, 17560613, 18622638, 19616578, 9195959]
NFKB1+RELA complex induces transcription of AGER [ExTRI, TRRUST; PMID 10829018, 17560613, 18622638, 19616578, 9195959]
NFKB1+RELB complex induces transcription of AGER [ExTRI, TRRUST; PMID 10829018, 17560613, 18622638, 19616578, 9195959]
NFKB2 complex induces transcription of AGER [ExTRI, TRRUST; PMID 10829018, 17560613, 18622638, 19616578, 9195959]
NFKB2+REL complex induces transcription of AGER [ExTRI, TRRUST; PMID 10829018, 17560613, 18622638, 19616578, 9195959]
NFKB2+RELA complex induces transcription of AGER [ExTRI, TRRUST; PMID 10829018, 17560613, 18622638, 19616578, 9195959]
NFKB2+RELB complex induces transcription of AGER [ExTRI, TRRUST; PMID 10829018, 17560613, 18622638, 19616578, 9195959]
PPARG (Peroxisome proliferator-activated receptor gamma) represses transcription of AGER [GEREDB, TRRUST, DoRothEA confidence D; PMID 16368901, 18538667, 18855759, 19902320, 20004657]
REL complex induces transcription of AGER [ExTRI, TRRUST; PMID 10829018, 17560613, 18622638, 19616578, 9195959]
RELA complex induces transcription of AGER [ExTRI, TRRUST; PMID 10829018, 17560613, 18622638, 19616578, 9195959]
RELA+RELB complex induces transcription of AGER [ExTRI, TRRUST; PMID 10829018, 17560613, 18622638, 19616578, 9195959]
RELB complex induces transcription of AGER [ExTRI, TRRUST; PMID 10829018, 17560613, 18622638, 19616578, 9195959]
REL+RELA complex induces transcription of AGER [ExTRI, TRRUST; PMID 10829018, 17560613, 18622638, 19616578, 9195959]
REL+RELB complex induces transcription of AGER [ExTRI, TRRUST; PMID 10829018, 17560613, 18622638, 19616578, 9195959]
NFKB1 (Nuclear factor NF-kappa-B p105 subunit) induces transcription of AGER [KEGG, TRRUST, DoRothEA confidence A; PMID 18622638, 19616578]
RELA (Transcription factor p65) induces transcription of AGER [KEGG, TRRUST, DoRothEA confidence A; PMID 18622638, 19616578]
Phosphorylation at Ser391 by ATM [PhosphoSite, REACH, SIGNOR, Sparser; PMID 28977635]; PRKCZ [PhosphoSite]
Binding partners, no direction known: GRB2 [HINT, Lit-BM-17, SPIKE; PMID 21706016, 17474147]; JUN [KEGG]; NCK1 [DOMINO, SPIKE; PMID 17474147]; S100A12 [HPRD, InnateDB; PMID 10399917, 19727205]; S100P [HINT, HPRD; PMID 16061848, 25084534, 14617629]; TTR [HPRD, Lit-BM-17, SPIKE; PMID 16716307]

Intercellular roles and location: adhesion, cell adhesion, cell surface, extracellular, intracellular, matrix adhesion, plasma membrane, plasma membrane transmembrane, receptor, secreted, transmembrane
NetPath pathways: Advanced glycation end-products (AGE/RAGE)